Data on one enzyme class from the literature (BRENDA) (part 3 of 5)

Ki:
- 0.035 mM for NADPH (wild type enzyme, in 50 mM EPPS/NaOH (pH 8.0), 20 mM potassium phosphate, at 50°C); Sulfurisphaera tokodaii [Ito 2012]
- 0.081 mM for NADH (wild type enzyme, in 50 mM EPPS/NaOH (pH 8.0), 20 mM potassium phosphate, at 50°C); Sulfurisphaera tokodaii [Ito 2012]
- 0.75 mM for NADP+ (wild type enzyme, in 50 mM EPPS/NaOH (pH 8.0), 20 mM potassium phosphate, at 60°C); Sulfurisphaera tokodaii [Ito 2012]
- 10.7 mM for NAD+ (wild type enzyme, in 50 mM EPPS/NaOH (pH 8.0), 20 mM potassium phosphate, at 60°C); Sulfurisphaera tokodaii [Ito 2012]
- 13.1 mM for DL-glyceraldehyde 3-phosphate (wild type enzyme, with NADP+ as cosubstrate, in 50 mM EPPS/NaOH (pH 8.0), 20 mM potassium phosphate, at 60°C); Sulfurisphaera tokodaii [Ito 2012]
- 2.8 mM for DL-glyceraldehyde 3-phosphate (wild type enzyme, with NAD+ as cosubstrate, in 50 mM EPPS/NaOH (pH 8.0), 20 mM potassium phosphate, at 60°C); Sulfurisphaera tokodaii [Ito 2012]
- 49.1 mM for 3-phospho-D-glyceroyl phosphate (wild type enzyme, in 50 mM EPPS/NaOH (pH 8.0), 20 mM potassium phosphate, at 50°C); Sulfurisphaera tokodaii [Ito 2012]

IC50:
- 0.008 mM for 6-Hydroxydopamine; Oryctolagus cuniculus [Min 2007]
- 0.015 mM for GAPDH segregator (GAPDS inhibits the glycolytic enzymatic function of GAPDH); Oryctolagus cuniculus [Min 2007]

KM:
- no Michaelis-Menten kinetics with 1,3-bisphosphoglycerate; Chlamydomonas reinhardtii [Graciet 2003]
- 0.00041 mM for 3-phospho-D-glyceroyl phosphate (pH 6.5, 70°C); Saccharolobus solfataricus [Kouril 2013]
- 0.002 mM for NADPH; Methanothermus fervidus [Fabry 1987]
- 0.003 mM for NADP+; Methanothermus fervidus [Fabry 1987]
- 0.01 mM for 3-phospho-D-glyceroyl phosphate (mutant enzyme T33A/S188A, reaction with NADH); Spinacia oleracea [Sparla 2004]
- 0.01 mM for NADH (mutant enzyme R190A, pH and temperature not specified in the publication); Chlamydomonas reinhardtii [Erales 2011]
- 0.01 mM for NADP+; Pyrococcus woesei [Zwickl 1990]
- 0.01 mM for NADPH; Saccharolobus solfataricus, Methanothermobacter thermautotrophicus [Russo 1995, Zeikus 1977]
- 0.012 mM for 3-phospho-D-glyceroyl phosphate (mutant B(E362Q)); Spinacia oleracea [Sparla 2005]
- 0.012 mM for 3-phospho-D-glyceroyl phosphate (mutant enzyme S188A, reaction with NADH); Spinacia oleracea [Sparla 2004]
- 0.012 mM for 3-phospho-D-glyceroyl phosphate (mutant enzyme T33A, reaction with NADH); Spinacia oleracea [Sparla 2004]
- 0.012 mM for 3-phospho-D-glyceroyl phosphate (mutant enzyme T33A/S188A, reaction with NADPH); Spinacia oleracea [Sparla 2004]
- 0.012 mM for 3-phospho-D-glyceroyl phosphate (native enzyme A3-GAPDH, reaction with NADH); Spinacia oleracea [Sparla 2004]
- 0.013 mM for 3-phospho-D-glyceroyl phosphate (mutant enzyme S188A, reaction with NADPH); Spinacia oleracea [Sparla 2004]
- 0.015 mM for 3-phospho-D-glyceroyl phosphate (GapA); Spinacia oleracea [Sparla 2005]
- 0.015 mM for 3-phospho-D-glyceroyl phosphate (GapB, analyzed under reducing conditions); Spinacia oleracea [Sparla 2005]
- 0.015 mM for 3-phospho-D-glyceroyl phosphate (native enzyme A3-GAPDH, reaction with NADPH); Spinacia oleracea [Sparla 2004]
- 0.016 mM for 3-phospho-D-glyceroyl phosphate (mutant B(R77A)); Spinacia oleracea [Sparla 2005]
- 0.016 mM for 3-phospho-D-glyceroyl phosphate (with NADH as cofactor, activation by 20 mM dithiothreitol and 0.021 mM 1,3-bisphosphoglycerate); Spinacia oleracea [Baalmann 1995]
- 0.018 mM for 3-phospho-D-glyceroyl phosphate (mutant enzyme T33A, reaction with NADPH); Spinacia oleracea [Sparla 2004]
- 0.018 mM for NADPH (pH 7.7, 30°C, native A4 glyceraldehyde 3-phosphate dehydrogenase); Chlamydomonas reinhardtii [Graciet 2003]
- 0.019 mM for 3-phospho-D-glyceroyl phosphate (A(plusCTE) mutant, analyzed under oxidizing conditions); Spinacia oleracea [Sparla 2005]
- 0.019 mM for NADPH (B(minCTE) mutant); Spinacia oleracea [Sparla 2005]
- 0.02 mM for 3-phospho-D-glyceroyl phosphate (AB-GAPDH, analyzed under reducing conditions); Spinacia oleracea [Sparla 2005]
- 0.02 mM for 3-phospho-D-glyceroyl phosphate (GapB, analyzed under oxidizing conditions); Spinacia oleracea [Sparla 2005]
- 0.02 mM for 3-phospho-D-glyceroyl phosphate (with NADPH as coenzyme, activation by 20 mM dithiothreitol and 0.021 mM 1,3-bisphosphoglycerate); Spinacia oleracea [Baalmann 1995]
- 0.02 mM for NADP+; Saccharolobus solfataricus [Russo 1995]
- 0.021 mM for 3-phospho-D-glyceroyl phosphate (A(plusCTE) mutant, analyzed under reducing conditions); Spinacia oleracea [Sparla 2005]
- 0.022 mM for 3-phospho-D-glyceroyl phosphate (B(minCTE) mutant); Spinacia oleracea [Sparla 2005]
- 0.023 mM for NADPH (mutant enzyme K128E); Chlamydomonas reinhardtii [Graciet 2004]
- 0.024 mM for 3-phospho-D-glyceroyl phosphate (AB-GAPDH, analyzed under oxidizing conditions); Spinacia oleracea [Sparla 2005]
- 0.024 mM for NADPH (mutant B(188)A, analyzed under oxidizing conditions); Spinacia oleracea [Sparla 2005]
- 0.024 mM for NADPH (mutant B(E362Q)); Spinacia oleracea [Sparla 2005]
- 0.027 mM for 3-phospho-D-glyceroyl phosphate (mutant B(188)A, analyzed under oxidizing conditions); Spinacia oleracea [Sparla 2005]
- 0.027 mM for NADP+; Thermoproteus tenax [Hensel 1987]
- 0.027 mM for NADPH (mutant enzyme K128A); Chlamydomonas reinhardtii [Graciet 2004]
- 0.028 mM for NADPH (mutant enzyme R197A); Chlamydomonas reinhardtii [Graciet 2004]
- 0.028 mM for NADPH (mutant enzyme S195A, pH and temperature not specified in the publication); Chlamydomonas reinhardtii [Erales 2011]
- 0.028 mM for NADPH (pH 7.7, 30°C, recombinant A4 glyceraldehyde 3-phosphate dehydrogenase); Chlamydomonas reinhardtii [Graciet 2003]
- 0.028 mM for NADPH (wild type enzyme, pH and temperature not specified in the publication); Chlamydomonas reinhardtii [Erales 2011]
- 0.028 mM for NADPH (wild-type enzyme); Chlamydomonas reinhardtii [Graciet 2004]
- 0.029 mM for NADPH (GapA); Spinacia oleracea [Sparla 2005]
- 0.029 mM for NADPH (native enzyme A3-GAPDH); Spinacia oleracea [Sparla 2004]
- 0.03 mM for NADPH (GapB, analyzed under reducing conditions); Spinacia oleracea [Sparla 2005]
- 0.031 mM for 3-phospho-D-glyceroyl phosphate (mutant B(188)A, analyzed under reducing conditions); Spinacia oleracea [Sparla 2005]
- 0.035 mM for NADPH (mutant enzyme R197E); Chlamydomonas reinhardtii [Graciet 2004]
- 0.038 mM for NADPH (GapB, analyzed under oxidizing conditions); Spinacia oleracea [Sparla 2005]
- 0.043 mM for NADPH (A(plusCTE) mutant, analyzed under oxidizing conditions); Spinacia oleracea [Sparla 2005]
- 0.044 mM for NADPH (mutant enzyme T33A); Spinacia oleracea [Sparla 2004]
- 0.046 mM for NADPH (mutant B(188)A, analyzed under reducing conditions); Spinacia oleracea [Sparla 2005]
- 0.05 mM for NADPH (AB-GAPDH, analyzed under oxidizing conditions); Spinacia oleracea [Sparla 2005]
- 0.05 mM for NADPH (AB-GAPDH, analyzed under reducing conditions); Spinacia oleracea [Sparla 2005]
- 0.05 mM for NADPH (mutant enzyme S188A); Spinacia oleracea [Sparla 2004]
- 0.05 mM for NADPH (mutant enzyme T33A/S188A); Spinacia oleracea [Sparla 2004]
- 0.06 mM for NADPH (activation by 20 mM dithiothreitol and 0.021 mM 1,3-bisphosphoglycerate); Spinacia oleracea [Baalmann 1995]
- 0.065 mM for NADPH (A(plusCTE) mutant, analyzed under reducing conditions); Spinacia oleracea [Sparla 2005]
- 0.066 mM for NADH; Methanothermus fervidus [Fabry 1987]
- 0.067 mM for NADP+ (pH 7.5, 50°C); Saccharolobus solfataricus [Jones 1995]
- 0.074 mM for NADPH (pH 6.5, 70°C); Saccharolobus solfataricus [Kouril 2013]
- 0.078 mM for NADPH (mutant B(R77A)); Spinacia oleracea [Sparla 2005]
- 0.099 mM for NADH (mutant enzyme R197A); Chlamydomonas reinhardtii [Graciet 2004]
- 0.1 mM for NADH; Methanothermobacter thermautotrophicus [Zeikus 1977]
- 0.1 mM for NADP+; Saccharolobus solfataricus, Methanothermobacter thermautotrophicus [Russo 1995, Zeikus 1977]
- 0.102 mM for NADH (mutant enzyme R82D, pH and temperature not specified in the publication); Chlamydomonas reinhardtii [Erales 2011]
- 0.11 mM for NADH (mutant enzyme R197E); Chlamydomonas reinhardtii [Graciet 2004]
- 0.12 mM for NADH (pH 7.7, 30°C, recombinant A4 glyceraldehyde 3-phosphate dehydrogenase); Chlamydomonas reinhardtii [Graciet 2003]
- 0.12 mM for NADH (wild type enzyme, pH and temperature not specified in the publication); Chlamydomonas reinhardtii [Erales 2011]
- 0.12 mM for NADH (wild-type enzyme); Chlamydomonas reinhardtii [Graciet 2004]
- 0.136 mM for NADH (pH 7.7, 30°C, native A4 glyceraldehyde 3-phosphate dehydrogenase); Chlamydomonas reinhardtii [Graciet 2003]
- 0.14 mM for NADH (native enzyme A3-GAPDH); Spinacia oleracea [Sparla 2004]
- 0.157 mM for NADH (mutant enzyme R82A, pH and temperature not specified in the publication); Chlamydomonas reinhardtii [Erales 2011]
- 0.168 mM for NADH (mutant enzyme S188A); Spinacia oleracea [Sparla 2004]
- 0.174 mM for NADH (mutant enzyme T33A); Spinacia oleracea [Sparla 2004]
- 0.18 mM for NADH; Saccharolobus solfataricus [Russo 1995]
- 0.18 mM for NADPH (wild type enzyme, in 50 mM EPPS/NaOH (pH 8.0), 20 mM potassium phosphate, at 50°C); Sulfurisphaera tokodaii [Ito 2012]
- 0.184 mM for NADH (mutant enzyme T33A/S188A); Spinacia oleracea [Sparla 2004]
- 0.2 mM for NAD+; Methanothermobacter thermautotrophicus [Zeikus 1977]
- 0.202 mM for NADPH (mutant enzyme R82D, pH and temperature not specified in the publication); Chlamydomonas reinhardtii [Erales 2011]
- 0.21 mM for DL-glyceraldehyde 3-phosphate (wild type enzyme, with NADP+ as cosubstrate, in 50 mM EPPS/NaOH (pH 8.0), 20 mM potassium phosphate, at 60°C); Sulfurisphaera tokodaii [Ito 2012]
- 0.25 mM for NADH (mutant enzyme K128A); Chlamydomonas reinhardtii [Graciet 2004]
- 0.271 mM for NADP+ (pH 6.5, 70°C); Saccharolobus solfataricus [Kouril 2013]
- 0.272 mM for NADH (mutant enzyme K128E); Chlamydomonas reinhardtii [Graciet 2004]
- 0.28 mM for NADP+ (wild type enzyme, in 50 mM EPPS/NaOH (pH 8.0), 20 mM potassium phosphate, at 60°C); Sulfurisphaera tokodaii [Ito 2012]
- 0.29 mM for NADH (with NADH as coenzyme, activation by 20 mM dithiothreitol and 0.021 mM 1,3-bisphosphoglycerate); Spinacia oleracea [Baalmann 1995]
- 0.3 mM for NADPH (mutant enzyme R82A, pH and temperature not specified in the publication); Chlamydomonas reinhardtii [Erales 2011]
- 0.4 mM for NADP+ (pH 9.2, 30°C); Kluyveromyces lactis [Verho 2002]
- 0.5 mM for NAD+ (pH 9.2, 30°C); Kluyveromyces lactis [Verho 2002]
- 0.61 mM for NADH (wild type enzyme, in 50 mM EPPS/NaOH (pH 8.0), 20 mM potassium phosphate, at 50°C); Sulfurisphaera tokodaii [Ito 2012]
- 0.65 mM for NAD+; Methanothermus fervidus [Fabry 1987]
- 0.75 mM for D-glyceraldehyde 3-phosphate (pH 9.2, 30°C, reaction with NAD+ or NADP+); Kluyveromyces lactis [Verho 2002]
- 0.77 mM for DL-glyceraldehyde 3-phosphate (wild type enzyme, with NAD+ as cosubstrate, in 50 mM EPPS/NaOH (pH 8.0), 20 mM potassium phosphate, at 60°C); Sulfurisphaera tokodaii [Ito 2012]
- 0.838 mM for D-glyceraldehyde 3-phosphate (pH 6.5, 70°C); Saccharolobus solfataricus [Kouril 2013]
- 0.872 mM for NADH (mutant enzyme S195A, pH and temperature not specified in the publication); Chlamydomonas reinhardtii [Erales 2011]
- 1 mM for NAD+; Pyrococcus woesei [Zwickl 1990]
- 10.7 mM for phosphate (wild type enzyme, with NADP+ as cosubstrate, in 50 mM EPPS/NaOH (pH 8.0), 20 mM potassium phosphate, at 60°C); Sulfurisphaera tokodaii [Ito 2012]
- 120 mM for arsenate; Pyrococcus woesei [Zwickl 1990]
- 15 mM for phosphate; Methanothermobacter thermautotrophicus [Zeikus 1977]
- 16.8 mM for NAD+ (wild type enzyme, in 50 mM EPPS/NaOH (pH 8.0), 20 mM potassium phosphate, at 60°C); Sulfurisphaera tokodaii [Ito 2012]
- 182 mM for phosphate; Saccharolobus solfataricus [Russo 1995]
- 2.2 mM for NAD+ (pH 7.5, 50°C); Saccharolobus solfataricus [Jones 1995]
- 30 mM for arsenate; Thermoproteus tenax, Methanothermobacter thermautotrophicus [Hensel 1987, Zeikus 1977]
- 40 mM for phosphate; Pyrococcus woesei [Zwickl 1990]
- 409 mM for phosphate (pH 6.5, 70°C); Saccharolobus solfataricus [Kouril 2013]
- 43 mM for arsenate; Methanothermus fervidus [Fabry 1987]
- 5 mM for NAD+; Saccharolobus solfataricus [Russo 1995]
- 5.8 mM for 3-phospho-D-glyceroyl phosphate (wild type enzyme, in 50 mM EPPS/NaOH (pH 8.0), 20 mM potassium phosphate, at 50°C); Sulfurisphaera tokodaii [Ito 2012]
- 50 mM for phosphate; Thermoproteus tenax [Hensel 1987]
- 53 mM for phosphate; Methanothermus fervidus [Fabry 1987]
- 88 mM for arsenate; Saccharolobus solfataricus [Russo 1995]

kcat:
- catalytic rate constant 238 s-1, control; Chlamydomonas reinhardtii [Lebreton 2006]
- catalytic rate constant 289 s-1, 3 microM 3-phospho-D-glyceroyl phosphate, NADPH-dependent activity of GAPDH in the GAPDH/CP12 complex; Chlamydomonas reinhardtii [Lebreton 2006]
- catalytic rate constant 316 s-1, 160 microM 3-phospho-D-glyceroyl phosphate, NADPH-dependent activity of GAPDH in the GAPDH/CP12 complex; Chlamydomonas reinhardtii [Lebreton 2006]
- catalytic rate constant 330 s-1, 10 microM thioredoxin, NADPH-dependent activity of GAPDH in the GAPDH/CP12 complex; Chlamydomonas reinhardtii [Lebreton 2006]
- catalytic rate constant 390 s-1, 10 microM thioredoxin, 3 microM 3-phospho-D-glyceroyl phosphate, NADPH-dependent activity of GAPDH in the GAPDH/CP12 complex; Chlamydomonas reinhardtii [Lebreton 2006]
- catalytic rate constant 462 s-1, 10 microM thioredoxin, 160 microM 3-phospho-D-glyceroyl phosphate, NADPH-dependent activity of GAPDH in the GAPDH/CP12 complex; Chlamydomonas reinhardtii [Lebreton 2006]
- 104 s-1 for NADH (pH 7.7, 30°C, recombinant A4 glyceraldehyde 3-phosphate dehydrogenase); Chlamydomonas reinhardtii [Graciet 2003]
- 104 s-1 for NADH (wild type enzyme, pH and temperature not specified in the publication); Chlamydomonas reinhardtii [Erales 2011]
- 104 s-1 for NADH (wild-type enzyme); Chlamydomonas reinhardtii [Graciet 2004]
- 108 s-1 for NADH (mutant enzyme R197A); Chlamydomonas reinhardtii [Graciet 2004]
- 119 s-1 for NADH (mutant enzyme S195A, pH and temperature not specified in the publication); Chlamydomonas reinhardtii [Erales 2011]
- 135 s-1 for NADH (mutant enzyme R82D, pH and temperature not specified in the publication); Chlamydomonas reinhardtii [Erales 2011]
- 137 s-1 for NADH (mutant enzyme R197E); Chlamydomonas reinhardtii [Graciet 2004]
- 161 s-1 for NADPH (mutant enzyme K128E); Chlamydomonas reinhardtii [Graciet 2004]
- 196 s-1 for NADPH (mutant enzyme R82A, pH and temperature not specified in the publication); Chlamydomonas reinhardtii [Erales 2011]
- 203 s-1 for NADPH (mutant enzyme R82D, pH and temperature not specified in the publication); Chlamydomonas reinhardtii [Erales 2011]
- 210 s-1 for NADPH (mutant enzyme S195A, pH and temperature not specified in the publication); Chlamydomonas reinhardtii [Erales 2011]
- 220 s-1 for NADPH (mutant enzyme K128A); Chlamydomonas reinhardtii [Graciet 2004]
- 220 s-1 for NADPH (mutant enzyme R197E); Chlamydomonas reinhardtii [Graciet 2004]
- 223 s-1 for 3-phospho-D-glyceroyl phosphate (pH 7.7, 30°C, native A4 glyceraldehyde 3-phosphate dehydrogenase, reaction with NADPH); Chlamydomonas reinhardtii [Graciet 2003]
- 251 s-1 for NADPH (pH 7.7, 30°C, native A4 glyceraldehyde 3-phosphate dehydrogenase); Chlamydomonas reinhardtii [Graciet 2003]
- 32 s-1 for NADH (mutant enzyme S188A); Spinacia oleracea [Sparla 2004]
- 32 s-1 for NADPH (mutant enzyme S188A); Spinacia oleracea [Sparla 2004]
- 37 s-1 for NADH (mutant enzyme T33A); Spinacia oleracea [Sparla 2004]
- 392 s-1 for NADPH (mutant enzyme R197A); Chlamydomonas reinhardtii [Graciet 2004]
- 40 s-1 for 3-phospho-D-glyceroyl phosphate (pH 7.7, 30°C, native A4 glyceraldehyde 3-phosphate dehydrogenase, reaction with NADH); Chlamydomonas reinhardtii [Graciet 2003]
- 40 s-1 for NADH (mutant enzyme K128A); Chlamydomonas reinhardtii [Graciet 2004]
- 41 s-1 for NADH (native enzyme A3-GAPDH); Spinacia oleracea [Sparla 2004]
- 41 s-1 for NADH (pH 7.7, 30°C, native A4 glyceraldehyde 3-phosphate dehydrogenase); Chlamydomonas reinhardtii [Graciet 2003]
- 419 s-1 for 3-phospho-D-glyceroyl phosphate (pH 7.7, 30°C, recombinant A4 glyceraldehyde 3-phosphate dehydrogenase, reaction with NADPH); Chlamydomonas reinhardtii [Graciet 2003]
- 42 s-1 for NADPH (mutant enzyme T33A/S188A); Spinacia oleracea [Sparla 2004]
- 430 s-1 for NADPH (pH 7.7, 30°C, recombinant A4 glyceraldehyde 3-phosphate dehydrogenase); Chlamydomonas reinhardtii [Graciet 2003]
- 430 s-1 for NADPH (wild type enzyme, pH and temperature not specified in the publication); Chlamydomonas reinhardtii [Erales 2011]
- 430 s-1 for NADPH (wild-type enzyme); Chlamydomonas reinhardtii [Graciet 2004]
- 48 s-1 for NADH (mutant enzyme T33A/S188A); Spinacia oleracea [Sparla 2004]
- 52 s-1 for NADPH (mutant enzyme T33A); Spinacia oleracea [Sparla 2004]
- 56 s-1 for NADH (mutant enzyme K128E); Chlamydomonas reinhardtii [Graciet 2004]
- 61 s-1 for NADPH (native enzyme A3-GAPDH); Spinacia oleracea [Sparla 2004]
- 71 s-1 for NADH (mutant enzyme R82A, pH and temperature not specified in the publication); Chlamydomonas reinhardtii [Erales 2011]
- 8.4 s-1 for NADH (mutant enzyme R190A, pH and temperature not specified in the publication); Chlamydomonas reinhardtii [Erales 2011]
- 88 s-1 for 3-phospho-D-glyceroyl phosphate (pH 7.7, 30°C, recombinant A4 glyceraldehyde 3-phosphate dehydrogenase, reaction with NADH); Chlamydomonas reinhardtii [Graciet 2003]

Specific activity:
- 0.026 µmol/min/mg (pH not specified in the publication, 37°C, activity in undialyzed cell extracts); Methanococcus maripaludis [Yu 1994]
- 0.0602 µmol/min/mg (effect of water stress on the activity, stress, 1 day, control, 39.6% of control value, Lutescens 758, seedlings); Triticum aestivum [Chernyadev 2006]
- 0.0759 µmol/min/mg (effect of water stress on the activity, stress, 1 day, Kartolin-4, 50.5% of control value, Lutescens 758, seedlings); Triticum aestivum [Chernyadev 2006]
- 0.076 µmol/min/mg (effect of water stress on the activity, rehydration, control, 50.1% of control value, Lutescens 758, seedlings); Triticum aestivum [Chernyadev 2006]
- 0.0843 µmol/min/mg (effect of water stress on the activity, stress, 1 day, control, 25.4% of control value, Mironovskaya 808, seedlings); Triticum aestivum [Chernyadev 2006]
- 0.0916 µmol/min/mg (effect of water stress on the activity, rehydration, Kartolin-4, 61.0% of control value, Lutescens 758, seedlings); Triticum aestivum [Chernyadev 2006]
- 0.1103 µmol/min/mg (effect of water stress on the activity, stress, 1 day, BAP, 33.2% of control value, Mironovskaya 808, seedlings); Triticum aestivum [Chernyadev 2006]
- 0.1169 µmol/min/mg (effect of water stress on the activity, stress, 1 day, TDZ, 35.2% of control value, Mironovskaya 808, seedlings); Triticum aestivum [Chernyadev 2006]
- 0.123 µmol/min/mg (effect of water stress on the activity, stress, 2 weeks, control, 51.0% of control value, Lutescens 758, leaves); Triticum aestivum [Chernyadev 2006]
- 0.1265 µmol/min/mg (effect of water stress on the activity, stress, 1 day, Kartolin-2, 38.1% of control value, Mironovskaya 808, seedlings); Triticum aestivum [Chernyadev 2006]
- 0.1457 µmol/min/mg (effect of water stress on the activity, rehydration, control, 60.4% of control value, Lutescens 758, leaves); Triticum aestivum [Chernyadev 2006]
- 0.1502 µmol/min/mg (effect of water stress on the activity, original Kartolin-4, 100% of control value, Lutescens 758, seedlings); Triticum aestivum [Chernyadev 2006]
- 0.152 µmol/min/mg (effect of water stress on the activity, original control, 100% of control value, Lutescens 758, seedlings); Triticum aestivum [Chernyadev 2006]
- 0.2002 µmol/min/mg (effect of water stress on the activity, stress, 2 weeks, Kartolin-4, 79.9% of control value, Lutescens 758, leaves); Triticum aestivum [Chernyadev 2006]
- 0.2153 µmol/min/mg (effect of water stress on the activity, rehydration, Kartolin-4, 86.0% of control value, Lutescens 758, leaves); Triticum aestivum [Chernyadev 2006]
- 0.2412 µmol/min/mg (effect of water stress on the activity, original, control, 100% of control value, Lutescens 758, leaves); Triticum aestivum [Chernyadev 2006]
- 0.2503 µmol/min/mg (effect of water stress on the activity, original, Kartolin-4, 100% of control value, Lutescens 758, leaves); Triticum aestivum [Chernyadev 2006]
- 0.3321 µmol/min/mg (effect of water stress on the activity, original, control, 100% of control value, Mironovskaya 808, seedlings); Triticum aestivum [Chernyadev 2006]
- 0.7602 µmol/min/mg (effect of water stress on the activity, stress, 2 weeks, control, 62.2% of control value, Mironovskaya 808, leaves); Triticum aestivum [Chernyadev 2006]
- 0.8568 µmol/min/mg (effect of water stress on the activity, stress, 2 weeks, TDZ, 69.9% of control value, Mironovskaya 808, leaves); Triticum aestivum [Chernyadev 2006]
- 0.86 µmol/min/mg (effect of water stress on the activity, stress, 2 weeks, BAP, 70.1% of control value, Mironovskaya 808, leaves); Triticum aestivum [Chernyadev 2006]
- 0.9806 µmol/min/mg (effect of water stress on the activity, stress, 1 day, control, 80.1% of control value, Mironovskaya 808, leaves); Triticum aestivum [Chernyadev 2006]
- 0.9878 µmol/min/mg (effect of water stress on the activity, stress, 2 weeks, Kartolin-2, 80.7% of control value, Mironovskaya 808, leaves); Triticum aestivum [Chernyadev 2006]
- 0.9989 µmol/min/mg (effect of water stress on the activity, stress, 1 day, TDZ, 80.8% of control value, Mironovskaya 808, leaves); Triticum aestivum [Chernyadev 2006]
- 1.101 µmol/min/mg (effect of water stress on the activity, rehydration, control, 89.9% of control value, Mironovskaya 808, leaves); Triticum aestivum [Chernyadev 2006]
- 1.101 µmol/min/mg (effect of water stress on the activity, stress, 1 day, BAP, 89.9% of control value, Mironovskaya 808, leaves); Triticum aestivum [Chernyadev 2006]
- 1.11 µmol/min/mg (effect of water stress on the activity, stress, 1 day, Kartolin-2, 90.1% of control value, Mironovskaya 808, leaves); Triticum aestivum [Chernyadev 2006]
- 1.138 µmol/min/mg (effect of water stress on the activity, rehydration, TDZ, 94.0% of control value, Mironovskaya 808, leaves); Triticum aestivum [Chernyadev 2006]
- 1.145 µmol/min/mg (effect of water stress on the activity, rehydration, BAP, 94.5% of control value, Mironovskaya 808, leaves); Triticum aestivum [Chernyadev 2006]
- 1.187 µmol/min/mg (effect of water stress on the activity, rehydration, Kartolin-2, 97.8% of control value, Mironovskaya 808, leaves); Triticum aestivum [Chernyadev 2006]
- 1.224 µmol/min/mg (effect of water stress on the activity, original, control, 100% of control value, Mironovskaya 808, leaves); Triticum aestivum [Chernyadev 2006]
- 13.92 µmol/min/mg (NAD+-dependent activity); Spinacia oleracea [Ferri 1978]
- 140 µmol/min/mg; Spinacia oleracea [Trost 1993]
- 15.4 µmol/min/mg (NADP+-dependent activity); Spinacia oleracea [Ferri 1978]
- 17 µmol/min/mg; Thermoproteus tenax [Hensel 1987]
- 4.97 µmol/min/mg (pH 7.5, 50°C); Saccharolobus solfataricus [Jones 1995]
- 49.59 µmol/min/mg; Methanothermus fervidus [Fabry 1987]
- 740 µmol/min/mg (NADH-enzyme activity); Onchocerca volvulus [Erttmann 2005]
- 85 µmol/min/mg; Sinapis alba [Cerff 1978a]
- 9.2 µmol/min/mg; Saccharolobus solfataricus [Russo 1995]

Function:
- malfunction (a deletion mutant strain does not exhibit any growth under gluconeogenic conditions); Thermococcus kodakarensis [Matsubara 2011]
- malfunction (several GAPDH isozymes are targets of persulfidation, including NAD- and NADP-dependent GAPDH (GAPC1, GAPC2, GAPA1, and ALDH11A3). The in vitro assay of Arabidopsis leaf extracts in the presence of NaHS show an activity increase of 60% which is reversed by DTT); Arabidopsis thaliana [Corpas 2021]
- metabolism (Diatom plastids lack of the oxidative pentose phosphate pathway, and so cannot produce NADPH in the dark. The observed downregulation of GAPDH in the dark may allow NADPH to be rerouted towards other reductive processes contributing to their ecological success); Asterionella formosa [Mekhalfi 2014]
- metabolism (posttranslational modifications promoted by NO (tyrosine nitration and S-nitrosation), H2S (persulfidation), and glutathione (glutathionylation), affect the cellular redox status through regulation of the NADP-dependent dehydrogenases. Major regulatory mechanisms of the NADPH-generating enzymes by NO and H2S in higher plants, with particular focus on the PTMs mediated by reactive nitrogen species (RNS) and and reactive sulfide species (RSS), overview); Arabidopsis thaliana [Corpas 2021]
- metabolism (posttranslational modifications promoted by NO (tyrosine nitration and S-nitrosation), H2S (persulfidation), and glutathione (glutathionylation), affect the cellular redox status through regulation of the NADP-dependent dehydrogenases. Major regulatory mechanisms of the NADPH-generating enzymes by NO and H2S in higher plants, with particular focus on the PTMs mediated by reactive nitrogen species (RNS) and reactive sulfide species (RSS), overview); Arabidopsis thaliana [Corpas 2021]
- metabolism (the enzyme plays a major role only in gluconeogenesis); Thermococcus kodakarensis [Matsubara 2011]
- metabolism (the limited availability of nitrogen (N) is a fundamental challenge for many crop plants. The relative crop photosynthetic rate (P) is exponentially constrained by certain plant-specific enzyme activities, such as ribulose-1,5-bisphosphate carboxylase/oxygenase (Rubisco), NADP-glyceraldehyde-3-phosphate dehydrogenase (NADP-G3PDH), 3-phosphoglyceric acid (PGA) kinase, and chloroplast fructose-1,6-bisphosphatase (cpFBPase), in Oryza sativa); Oryza sativa [Khan 2020]
- metabolism (the limited availability of nitrogen (N) is a fundamental challenge for many crop plants. The relative crop photosynthetic rate (P) is exponentially constrained by certain plant-specific enzyme activities, such as ribulose-1,5-bisphosphate carboxylase/oxygenase (Rubisco), NADP-glyceraldehyde-3-phosphate dehydrogenase (NADP-G3PDH), 3-phosphoglyceric acid (PGA) kinase, and chloroplast fructose-1,6-bisphosphatase (cpFBPase), in Triticum aestivum); Triticum aestivum [Khan 2020]
- physiological function (GAPDH has a strategic position within cell metabolism because GAP is an intermediate in many metabolic pathways, and therefore GAPDH needs to be highly regulated. In cyanobacteria, green and red algae and higher plants, GAPDH and phosphoribulokinase (PRK, EC 2.7.1.19) are downregulated by forming a ternary complex with CP12. Regulation of the key Calvin cycle enzymes of diatom algae differs from that of the Plantae. Enzyme GAPDH interacts with ferredoxin-nicotinamide adenine dinucleotide phosphate (NADP) reductase (FNR) from the primary phase of photosynthesis, and the small chloroplast protein, CP12); Asterionella formosa [Mekhalfi 2014]
- physiological function (gluconeogenic pathway); Saccharolobus solfataricus [Kouril 2013]
- physiological function (the enzyme has different isozymes located in diverse subcellular compartments (chloroplasts, cytosol, mitochondria, and peroxisomes) which contribute to the NAPDH cellular pool. The NADPH/NADP+ ratio is a key indicator of cellular redox status. It is also a cofactor involved in many anabolic pathways and it supports some mechanisms of defense involved in ROS and RNS metabolism. The NADPH pool in cellular compartments is provided by several families of NADP-DHs located in different compartments which guarantee the stability and functioning of the cells. Regulation mechanisms, overview); Arabidopsis thaliana [Corpas 2021]
- physiological function (the enzyme is involved in glycogen catabolism); Methanococcus maripaludis [Yu 1994]
- physiological function (the enzyme is involved in photosynthesis in C3 plants, comparison of photosynthetic rates and enzyme activities of C3 and C4 plants, overview); Triticum aestivum, Oryza sativa [Khan 2020]
- physiological function (with the aid of the gapC gene, NADPH-dependent production of lycopene and epsilon-caprolactone is enhanced by 150 and 95%, respectively. Especially, overexpression of gapC significantly reduces the carbon flux to the pentose phosphate pathway (80% decrease)); Clostridium acetobutylicum [Lee 2013]

Enzyme: EC 1.2.1.13: glyceraldehyde-3-phosphate dehydrogenase (NADP+) (phosphorylating).

References:
[Zwickl 1990] Zwickl, P.; Fabry, S.; Bogedain, C.; Haas, A.; Hensel, R. Glyceraldehyde-3-phosphate dehydrogenase from the hyperthermophilic archaebacterium Pyrococcus woesei: characterization of the enzyme, cloning and sequencing of the gene, and expression in Escherichia coli (1990), J. Bacteriol., 172, 4329-4338.
[Fabry 1987] Fabry, S.; Hensel, R. Purification and characterization of D-glyceraldehyde-3-phosphate dehydrogenase from the thermophilic archaebacterium Methanothermus fervidus (1987), Eur. J. Biochem., 165, 147-155.
[Hensel 1987] Hensel, R.; Laumann, S.; Lang, J.; Heumann, H.; Lottspeich, F. Characterization of two D-glyceraldehyde-3-phosphate dehydrogenases from the extremely thermophilic archaebacterium Thermoproteus tenax (1987), Eur. J. Biochem., 170, 325-333.
[Russo 1995] Russo, A.D.; Rullo, R.; Masullo, M.; Ianniciello, G.; Arcari, P.; Bocchini, V. Glyceraldehyde 3-phosphate dehydrogenase in the hyperthermophilic archaeon Sulfolobus solfataricus: characterization and significance in glucose metabolism (1995), Biochem. Mol. Biol. Int., 36, 123-135.
[Cerff 1978a] Cerff, R.; Chambers, S.E. Glyceraldehyde-3-phosphate dehydrogenase (NADP) from Sinapis alba L. Isolation and electrophoretic characterization of isoenzymes (1978), Hoppe-Seyler's Z. Physiol. Chem., 359, 769-772.
[Ferri 1978] Ferri, G.; Comerio, G.; Iadarola, P.; Zapponi, M.C.; Speranza, M.L. Subunit structure and activity of glyceraldehyde-3-phosphate dehydrogenase from spinach chloroplasts (1978), Biochim. Biophys. Acta, 522, 19-31.
[Zeikus 1977] Zeikus, J.G.; Fuchs, G.; Kenealy, W.; Thauer, R.K. Oxidoreductases involved in cell carbon synthesis of Methanobacterium thermoautotrophicum (1977), J. Bacteriol., 132, 604-613.
[Trost 1993] Trost, P.; Scagliarini, S.; Valenti, V.; Pupillo, P. Activation of spinach chloroplast glyceraldehyde 3-phosphate dehydrogenase: effect of glycerate 1,3-bisphosphate (1993), Planta, 190, 320-326.
[Baalmann 1995] Baalmann, E.; Backhausen, J.E.; Rak, C.; Vetter, S.; Scheibe, R. Reductive modification and nonreductive activation of purified spinach chloroplast NADP-dependent glyceraldehyde-3-phosphate dehydrogenase (1995), Arch. Biochem. Biophys., 324, 201-208.
[Verho 2002] Verho, R.; Richard, P.; Jonson, P.H.; Sundqvist, L.; Londesborough, J.; Penttila, M. Identification of the first fungal NADP-GAPDH from Kluyveromyces lactis (2002), Biochemistry, 41, 13833-13838.
[Graciet 2003] Graciet, E.; Lebreton, S.; Camadro, J.M.; Gontero, B. Characterization of native and recombinant A4 glyceraldehyde 3-phosphate dehydrogenase. Kinetic evidence for confromation changes upon association with the small protein CP12 (2003), Eur. J. Biochem., 270, 129-136.
[Graciet 2004] Graciet, E.; Mulliert, G.; Lebreton, S.; Gontero, B. Involvement of two positively charged residues of Chlamydomonas reinhardtii glyceraldehyde-3-phosphate dehydrogenase in the assembly process of a bi-enzyme complex involved in CO2 assimilation (2004), Eur. J. Biochem., 271, 4737-4744.
[Sparla 2004] Sparla, F.; Fermani, S.; Falini, G.; Zaffagnini, M.; Ripamonti, A.; Sabatino, P.; Pupillo, P.; Trost, P. Coenzyme site-directed mutants of photosynthetic A4-GAPDH show selectively reduced NADPH-dependent catalysis, similar to regulatory AB-GAPDH inhibited by oxidized thioredoxin (2004), J. Mol. Biol., 340, 1025-1037.
[Chernyadev 2006] Chernyadev, I.I.; Monakhova, O.F. Activity of NADP-dependent glyceraldehyde-phosphate dehydrogenase and phosphoenolpyruvate carboxylase in wheat leaves under water stress (2006), Appl. Biochem. Microbiol., 42, 312-319.
[Erttmann 2005] Erttmann, K.D.; Kleensang, A.; Schneider, E.; Hammerschmidt, S.; Buettner, D.W.; Gallin, M. Cloning, characterization and DNA immunization of an Onchocerca volvulus glyceraldehyde-3-phosphate dehydrogenase (Ov-GAPDH) (2005), Biochim. Biophys. Acta, 1741, 85-94.
[Lebreton 2006] Lebreton, S.; Andreescu, S.; Graciet, E.; Gontero, B. Mapping of the interaction site of CP12 with glyceraldehyde-3-phosphate dehydrogenase from Chlamydomonas reinhardtii. Functional consequences for glyceraldehyde-3-phosphate dehydrogenase (2006), FEBS J., 273, 3358-3369.
[Min 2007] Min, J.; Kyung Kim, Y.; Cipriani, P.G.; Kang, M.; Khersonsky, S.M.; Walsh, D.P.; Lee, J.Y.; Niessen, S.; Yates, J.R.; Gunsalus, K.; Piano, F.; Chang, Y.T. Forward chemical genetic approach identifies new role for GAPDH in insulin signaling (2007), Nat. Chem. Biol., 3, 55-59.
[Sparla 2005] Sparla, F.; Zaffagnini, M.; Wedel, N.; Scheibe, R.; Pupillo, P.; Trost, P. Regulation of photosynthetic GAPDH dissected by mutants (2005), Plant Physiol., 138, 2210-2219.
[Jones 1995] Jones, C.E.; Fleming, T.M.; Cowan, D.A.; Littlechild, J.A.; Piper, P.W. The phosphoglycerate kinase and glyceraldehyde-3-phosphate dehydrogenase genes from the thermophilic archaeon Sulfolobus solfataricus overlap by 8-bp. Isolation, sequencing of the genes and expression in Escherichia coli (1995), Eur. J. Biochem., 233, 800-808.
[Lee 2013] Lee, W.H.; Kim, M.D.; Jin, Y.S.; Seo, J.H. Engineering of NADPH regenerators in Escherichia coli for enhanced biotransformation (2013), Appl. Microbiol. Biotechnol., 97, 2761-2772.
[Erales 2011] Erales, J.; Mekhalfi, M.; Woudstra, M.; Gontero, B. Molecular mechanism of NADPH-glyceraldehyde-3-phosphate dehydrogenase regulation through the C-terminus of CP12 in Chlamydomonas reinhardtii (2011), Biochemistry, 50, 2881-2888.
[Kouril 2013] Kouril, T.; Esser, D.; Kort J.; Westerhoff, H.V.; Siebers, B.; Snoep, J.L. Intermediate instability at high temperature leads to low pathway efficiency for an in vitro reconstituted system of gluconeogenesis in Sulfolobus solfataricus (2013), FEBS J., 280, 4666-4680.
[Ito 2012] Ito, F.; Chishiki, H.; Fushinobu, S.; Wakagi, T. Comparative analysis of two glyceraldehyde-3-phosphate dehydrogenases from a thermoacidophilic archaeon, Sulfolobus tokodaii (2012), FEBS Lett., 586, 3097-3103.
[Matsubara 2011] Matsubara, K.; Yokooji, Y.; Atomi, H.; Imanaka, T. Biochemical and genetic characterization of the three metabolic routes in Thermococcus kodakarensis linking glyceraldehyde 3-phosphate and 3-phosphoglycerate (2011), Mol. Microbiol., 81, 1300-1312.
[Yu 1994] Yu, J.P.; Ladapo, J.; Whitman, W.B. Pathway of glycogen metabolism in Methanococcus maripaludis (1994), J. Bacteriol., 176, 325-332.
[Mekhalfi 2014] Mekhalfi, M.; Puppo, C.; Avilan, L.; Lebrun, R.; Mansuelle, P.; Maberly, S.C.; Gontero, B. Glyceraldehyde-3-phosphate dehydrogenase is regulated by ferredoxin-NADP reductase in the diatom Asterionella formosa (2014), New Phytol., 203, 414-423 .
[Corpas 2021] Corpas, F.J.; Gonzalez-Gordo, S.; Palma, J.M. Nitric oxide and hydrogen sulfide modulate the NADPH-generating enzymatic system in higher plants (2021), J. Exp. Bot., 72, 830-847 .
[Khan 2020] Khan, A.; Wang, Z.; Xu, K.; Li, L.; He, L.; Hu, H.; Wang, G. Validation of an enzyme-driven model explaining photosynthetic rate responses to limited nitrogen in crop plants (2020), Front. Plant Sci., 11, 533341 .